Serine acetyltransferase 2, cytosolic (SAT2, UniProt Q8S895)

Organism: Arabidopsis thaliana
EC: 2.3.1.30

Reactions catalysed
L-Serine + Acetyl-CoA => Coenzyme A + O-Acetylserine